methyl radical
Homo sapiens, Comparative Toxicogenomics Database, MeSH C051224

Effects on cell and tissue processes:
- [tert-Butylhydroperoxide results in increased cellular response to tert-butyl hydroperoxide] which results in increased chemical synthesis of methyl radical, in Hep G2 Cells (PMID 27509014)
